RNVU1-6 (Homo sapiens): relations recorded in Comparative Toxicogenomics Database

RNVU1-6 is affected by N-Nitrosopyrrolidine [PMID 32234424].